L-proline biosynthesis in Xanthomonas oryzae pv. oryzae (strain KACC10331 / KXO85)

Class: Amino-acid biosynthesis

Sub-pathway: L-glutamate 5-semialdehyde from L-glutamate
Step 1 of 2: Glutamate 5-kinase, gene proB (XOO2666), UniProt Q5GZF1, EC 2.7.2.11
  L-glutamate + ATP = L-glutamyl 5-phosphate + ADP [RHEA:14877]
  Location: Cytoplasm
  Function: Catalyzes the transfer of a phosphate group to glutamate to form L-glutamate 5-phosphate.
  Evidence for the pathway: by sequence model
Step 2 of 2: Gamma-glutamyl phosphate reductase, gene proA (XOO2665), UniProt Q5GZF2, EC 1.2.1.41
  L-glutamate 5-semialdehyde + phosphate + NADP(+) = L-glutamyl 5-phosphate + NADPH + H(+) [RHEA:19541]
  Location: Cytoplasm
  Evidence for the pathway: by sequence model
